Induction, Sustained Cell Proliferation
Key event 269, AOP-Wiki

Level of organisation: Cellular
Cell type: hepatocyte
Component: process hepatocyte proliferation (GO:0072574), action increased
Upstream events: Induction, Sustained Hepatotoxicity
Downstream events: Formation, Liver tumor

Part of:
- Inhibition of iNOS, hepatotoxicity, and regenerative proliferation leading to liver tumors (AOP 32, as key event)